# beta-glucan degradation locus of Coprothermobacter proteolyticus (PUL0406)

Experimentally studied polysaccharide utilization locus (dbCAN-PUL).
Substrate: beta-glucan
Direction: degradation
Organism: Coprothermobacter proteolyticus
Genome: NZ_PXJC01000002.1, 246468-268868
Loci: DCP27_RS03160-DCP27_RS03265
Evidence: high performance anion exchange chromatography
PMID: 30315317
CAZyme families: GH16_3,GH18,GH3
Paper: From proteins to polysaccharides: lifestyle and genetic evolution of Coprothermobacter proteolyticus. 30315317, ISME J. 2019 Mar;13(3):603-617. doi: 10.1038/s41396-018-0290-y. Epub 2018 Oct 12.

Microbial communities that degrade lignocellulosic biomass are typified by high levels of species- and strain-level complexity, as well as synergistic interactions between both cellulolytic and non-cellulolytic microorganisms. Coprothermobacter proteolyticus frequently dominates thermophilic, lignocellulose-degrading communities with wide geographical distribution, which is in contrast to reports that it ferments proteinaceous substrates and is incapable of polysaccharide hydrolysis. Here we deconvolute a highly efficient cellulose-degrading consortium (SEM1b) that is co-dominated by Clostridium (Ruminiclostridium) thermocellum and multiple heterogenic strains affiliated to C. proteolyticus. Metagenomic analysis of SEM1b recovered metagenome-assembled genomes (MAGs) for each constituent population, whereas in parallel two novel strains of C. proteolyticus were successfully isolated and sequenced. Annotation of all C. proteolyticus genotypes (two strains and one MAG) revealed their genetic acquisition of carbohydrate-active enzymes (CAZymes), presumably derived from horizontal gene transfer (HGT) events involving polysaccharide-degrading Firmicutes or Thermotogae-affiliated populations that are historically co-located. HGT material included a saccharolytic operon, from which a CAZyme was biochemically characterized and demonstrated hydrolysis of multiple hemicellulose polysaccharides. Finally, temporal genome-resolved metatranscriptomic analysis of SEM1b revealed expression of C. proteolyticus CAZymes at different SEM1b life stages as well as co-expression of CAZymes from multiple SEM1b populations, inferring deeper microbial interactions that are dedicated toward community degradation of cellulose and hemicellulose. We show that C. proteolyticus, a ubiquitous population, consists of closely related strains that have adapted via HGT to presumably degrade both oligo- and longer polysaccharides present in decaying plants and microbial cell walls, thus explaining its dominance in thermophilic anaerobic digesters on a global scale.

Genes in order:

DCP27_RS07345, 1-4 (+): N-6 DNA methylase
DCP27_RS03160, 1-738 (+): transporter, TC 3.A.1.147.9
DCP27_RS03165, 750-1523 (+): ABC transporter permease
DCP27_RS03170, 1517-2323 (+): ABC transporter permease
DCP27_RS03175, 2397-3410 (-): transcription factor, LacI,DBD-SUPERFAMILY + 0036955
DCP27_RS03180, 3460-4326 (-): CAZyme, GH16_3
DCP27_RS03185, 4347-6491 (-): CAZyme, GH3
DCP27_RS03200, 7208-9679 (+): CAZyme, GH18
DCP27_RS03205, 9761-10171 (+): transporter, TC 1.E.19.1.7
DCP27_RS03210, 10168-10869 (+): amidase
DCP27_RS03215, 11001-11231 (+): hypothetical protein
DCP27_RS03220, 11284-12843 (+): recombinase family protein
DCP27_RS03225, 12813-13265 (+): recombinase
DCP27_RS03230, 13267-14838 (+): recombinase family protein
DCP27_RS03235, 15155-15529 (+): transcription factor, HTH_5,DBD-SUPERFAMILY + 0043095
DCP27_RS03240 (cadA), 15543-17915 (+): transporter, TC 3.A.3.6.10
DCP27_RS03245 (lspA), 18002-18466 (+): transporter, TC 9.B.105.1.5
DCP27_RS03250, 18624-19109 (+): (2Fe-2S)-binding protein
DCP27_RS03255, 19777-20355 (+): hypothetical protein
DCP27_RS03260, 20394-20849 (+): hypothetical protein
DCP27_RS03265, 21163-22401 (-): transposase